Caption: NF-κB pathway-related biochemical processes. NF-κB, nuclear factor-κB; TNF-α, tumor necrosis factor-α; IL, interleukin; ROS, reactive oxygen species; TLR, Toll like receptor; TGF, transforming growth factor; RelB, transcription factor RelB
Paper: Pathogenic role and therapeutic targets of nuclear factor-κB signaling pathway in cancer (Review). Xing Li, et al. Oncol Lett. 2025 Dec;30(6). PMC12521888, F3
Pathway figure: NFKB pathway-related biochemical processes
